SgcC3, Flavin-dependent halogenase (MITE MITE0000415; uniprot UPI00049230B8, genpept ALU98528.1)

Organism: Streptomyces globisporus C-1027
Cluster: lidamycin (MIBiG BGC0001397)
Auxiliary enzymes: SgcE6 (Flavin reductase)
Halogenation of aminoacyl-S-carrier (β-tyrosyl-S-SgcC2) in the lidamycin (antibiotic C-1027) pathway.  Non Substrate: 3-hydroxy-β-tyrosyl-S-SgcC2 (L-DOPA). Non substituent: Iodine and fluorine. Stereochemistry could not be depicted due to incompatibility with validation engine.

Reaction 1: halogenation. Chlorination of β-tyrosyl-S-SgcC2. Stereochemistry is determined by SgcC1, therefore SgcC3 functions independently of stereochemistry. 
  *SC(=O)C(N)Cc1ccc(O)cc1 => *SC(=O)C(N)Cc1ccc(O)c(Cl)c1 (Chlorination in position 3 of carrier-bound L-tyrosine.) [intermediate]
  reaction SMARTS: [#7:1]-[#6:2](-[#6:11](-[#16:13]-[*])=[#8:12])-[#6:3]-[#6:4]1:[#6:10]:[#6:9]:[#6:7](-[#8:8]):[#6:6]:[#6:5]:1>>[#7:1]-[#6:2](-[#6:11](-[#16:13]-[*])=[#8:12])-[#6:3]-[#6:4]1:[#6:10]:[#6:9]:[#6:7](-[#8:8]):[#6:6](-[Cl]):[#6:5]:1
  evidence: Heterologous expression, In vitro assay; doi:10.1021/ja072311g
Reaction 2: halogenation. In vitro bromination of β-tyrosyl-S-SgcC2. Stereochemistry is determined by SgcC1, therefore SgcC3 functions independently of stereochemistry. 
  *SC(=O)C(N)Cc1ccc(O)cc1 => *SC(=O)C(N)Cc1ccc(O)c(Br)c1 (Bromination in position 3) [intermediate]
  reaction SMARTS: [#7:1]-[#6:2](-[#6:11](-[#16:13]-[*])=[#8:12])-[#6:3]-[#6:4]1:[#6:10]:[#6:9]:[#6:7](-[#8:8]):[#6:6]:[#6:5]:1>>[#7:1]-[#6:2](-[#6:11](-[#16:13]-[*])=[#8:12])-[#6:3]-[#6:4]1:[#6:10]:[#6:9]:[#6:7](-[#8:8]):[#6:6](-Br):[#6:5]:1
  evidence: Heterologous expression, In vitro assay; doi:10.1021/ja072311g

References: doi:10.1021/ja072311g